Pathway: GMP biosynthesis
Organism: Shouchella clausii (strain KSM-K16) (Alkalihalobacillus clausii)

Class: Purine metabolism

Sub-pathway: GMP from XMP (L-Gln route)
Step 1 of 1: GMP synthase [glutamine-hydrolyzing], gene guaA (ABC0936), UniProt Q5WJI0, EC 6.3.5.2
  XMP + L-glutamine + ATP + H2O = GMP + L-glutamate + AMP + diphosphate + 2 H(+) [RHEA:11680]
  Evidence for the pathway: by sequence model
